Epinephrine Drug Metabolism Action Pathway (SMP0143112)

Organism: Homo sapiens
Category: Metabolite Pathway / Drug Action

Compounds and other labels in the diagram:
Epinephrine